L-histidine biosynthesis in Listeria innocua serovar 6a (strain ATCC BAA-680 / CLIP 11262)

Class: Amino-acid biosynthesis

Sub-pathway: L-histidine from 5-phospho-alpha-D-ribose 1-diphosphate
Step 1 of 9: ATP phosphoribosyltransferase, gene hisG (lin0577), UniProt Q92E83, EC 2.4.2.17
  1-(5-phospho-beta-D-ribosyl)-ATP + diphosphate = 5-phospho-alpha-D-ribose 1-diphosphate + ATP [RHEA:18473]
  Location: Cytoplasm
  Function: Catalyzes the condensation of ATP and 5-phosphoribose 1-diphosphate to form N'-(5'-phosphoribosyl)-ATP (PR-ATP). Has a crucial role in the pathway because the rate of histidine biosynthesis seems to be controlled primarily by regulation of HisG enzymatic activity (By similarity).
Step 1 of 9: ATP phosphoribosyltransferase regulatory subunit, gene hisZ (lin0578), UniProt Q92E82
  Location: Cytoplasm
  Function: Required for the first step of histidine biosynthesis. May allow the feedback regulation of ATP phosphoribosyltransferase activity by histidine (By similarity).
Step 2 of 9: Phosphoribosyl-ATP pyrophosphatase, gene hisE (lin0570), UniProt Q92E90, EC 3.6.1.31
  1-(5-phospho-beta-D-ribosyl)-ATP + H2O = 1-(5-phospho-beta-D-ribosyl)-5'-AMP + diphosphate + H(+) [RHEA:22828]
  Location: Cytoplasm
Step 3 of 9: Phosphoribosyl-AMP cyclohydrolase, gene hisI (lin0571), UniProt Q92E89, EC 3.5.4.19
  1-(5-phospho-beta-D-ribosyl)-5'-AMP + H2O = 1-(5-phospho-beta-D-ribosyl)-5-[(5-phospho-beta-D-ribosylamino)methylideneamino]imidazole-4-carboxamide [RHEA:20049]
  Cofactors: Mg(2+), Zn(2+)
  Location: Cytoplasm
  Function: Catalyzes the hydrolysis of the adenine ring of phosphoribosyl-AMP.
  Evidence for the pathway: by sequence model
Step 4 of 9: 1-(5-phosphoribosyl)-5-[(5-phosphoribosylamino)methylideneamino] imidazole-4-carboxamide isomerase, gene hisA (lin0573), UniProt Q92E87, EC 5.3.1.16
  1-(5-phospho-beta-D-ribosyl)-5-[(5-phospho-beta-D-ribosylamino)methylideneamino]imidazole-4-carboxamide = 5-[(5-phospho-1-deoxy-D-ribulos-1-ylimino)methylamino]-1-(5-phospho-beta-D-ribosyl)imidazole-4-carboxamide [RHEA:15469]
  Location: Cytoplasm
Step 5 of 9: Imidazole glycerol phosphate synthase subunit HisF, gene hisF (lin0572), UniProt Q92E88, EC 4.3.2.10
  5-[(5-phospho-1-deoxy-D-ribulos-1-ylimino)methylamino]-1-(5-phospho-beta-D-ribosyl)imidazole-4-carboxamide + L-glutamine = D-erythro-1-(imidazol-4-yl)glycerol 3-phosphate + 5-amino-1-(5-phospho-beta-D-ribosyl)imidazole-4-carboxamide + L-glutamate + H(+) [RHEA:24793]
  Location: Cytoplasm
Step 5 of 9: Imidazole glycerol phosphate synthase subunit HisH, gene hisH (lin0574), UniProt Q92E86, EC 4.3.2.10, 3.5.1.2
  5-[(5-phospho-1-deoxy-D-ribulos-1-ylimino)methylamino]-1-(5-phospho-beta-D-ribosyl)imidazole-4-carboxamide + L-glutamine = D-erythro-1-(imidazol-4-yl)glycerol 3-phosphate + 5-amino-1-(5-phospho-beta-D-ribosyl)imidazole-4-carboxamide + L-glutamate + H(+) [RHEA:24793]
  L-glutamine + H2O = L-glutamate + NH4(+) [RHEA:15889]
  Location: Cytoplasm
  Function: IGPS catalyzes the conversion of PRFAR and glutamine to IGP, AICAR and glutamate. The HisH subunit catalyzes the hydrolysis of glutamine to glutamate and ammonia as part of the synthesis of IGP and AICAR. The resulting ammonia molecule is channeled to the active site of HisF.
  Evidence for the pathway: by sequence model
Step 6 of 9: Imidazoleglycerol-phosphate dehydratase, gene hisB (lin0575), UniProt Q92E85, EC 4.2.1.19
  D-erythro-1-(imidazol-4-yl)glycerol 3-phosphate = 3-(imidazol-4-yl)-2-oxopropyl phosphate + H2O [RHEA:11040]
  Location: Cytoplasm
  Evidence for the pathway: by sequence model
Step 7 of 9: Histidinol-phosphate aminotransferase, gene hisC (lin2039), UniProt Q92A83, EC 2.6.1.9
  L-histidinol phosphate + 2-oxoglutarate = 3-(imidazol-4-yl)-2-oxopropyl phosphate + L-glutamate [RHEA:23744]
  Cofactors: pyridoxal 5'-phosphate
  Evidence for the pathway: by sequence model
Step 9 of 9: Histidinol dehydrogenase, gene hisD (lin0576), UniProt Q92E84, EC 1.1.1.23
  L-histidinol + 2 NAD(+) + H2O = L-histidine + 2 NADH + 3 H(+) [RHEA:20641]
  Cofactors: Zn(2+)
  Function: Catalyzes the sequential NAD-dependent oxidations of L-histidinol to L-histidinaldehyde and then to L-histidine.
  Evidence for the pathway: by sequence model
